# COG1-COG8-COG2-COG3-COG4 subcomplex

Organism: Homo sapiens
Source: CORUM
Cell line: in vitro
Purification: anti tag coimmunoprecipitation
Reference: PMID 16020545

COG1 mediates the interaction between COG1-COG8 and COG2-COG3-COG4.For defining the complex composition the authors combined in vitro co-translation assay with co-immunoprecipitation.

Subunits (5):
- COG1 (component of oligomeric golgi complex 1): Conserved oligomeric Golgi complex subunit 1
- COG8 (component of oligomeric golgi complex 8): Conserved oligomeric Golgi complex subunit 8
- COG3 (component of oligomeric golgi complex 3): Conserved oligomeric Golgi complex subunit 3
- COG4 (component of oligomeric golgi complex 4): Conserved oligomeric Golgi complex subunit 4
- COG2 (component of oligomeric golgi complex 2): Conserved oligomeric Golgi complex subunit 2

Functions: retrograde transport, vesicle recycling within Golgi; Golgi organization; protein transport
